Reaction: H2O + 2',3'-Cyclic AMP <-> Adenosine 2'-phosphate (SABIO-RK)

Escherichia coli: 2',3'-cyclic-nucleotide 3'-phosphodiesterase (EC 3.1.4.37), cca (P06961). Source: The HD domain of the Escherichia coli tRNA nucleotidyltransferase has 2',3'-cyclic phosphodiesterase, 2'-nucleotidase, and phosphatase activities (PMID 15210699).
  - H2O + 2',3'-Cyclic AMP => Adenosine 2'-phosphate; rate law Michaelis-Menten; recombinant; pH 7, 37 °C; Km(2',3'-Cyclic AMP) 0.00049 ± 4e-05 M, Vmax 5.35e-05 ± 1.667e-06 mol s^-1 g^-1, kcat 7.63 ± 0.48 s^-1, concentration(2',3'-Cyclic AMP) 0.001 to 0.002 M, kcat/Km(2',3'-Cyclic AMP) 1980 M^-1 s^-1
  - 2',3'-Cyclic AMP + H2O => Adenosine 2'-phosphate; activated by Mg2+; inhibited by tRNA; Kd(Mg2+) 0.00049 ± 0.0001 M, concentration(Mg2+) 0 to 0.01 M, concentration(2',3'-Cyclic AMP) 0.0005 M, concentration(tRNA) 1.56e-08 M
  - 2',3'-Cyclic AMP + H2O => Adenosine 2'-phosphate; inhibited by tRNA; rate law Competitive inhibition; recombinant; pH 7, 37 °C; concentration(2',3'-Cyclic AMP) 0 to 0.005 M, Km(2',3'-Cyclic AMP) 0.00089 M, concentration(tRNA) 3.1e-09 M
  - 2',3'-Cyclic AMP + H2O => Adenosine 2'-phosphate; inhibited by tRNA; rate law Competitive inhibition; recombinant; pH 7, 37 °C; Km(2',3'-Cyclic AMP) 0.00679 M, concentration(2',3'-Cyclic AMP) 0 to 0.005 M, concentration(tRNA) 9.3e-09 M
  - H2O + 2',3'-Cyclic AMP => Adenosine 2'-phosphate; activated by Ni2+; inhibited by tRNA; rate law Competitive inhibition; recombinant; pH 7, 37 °C; Ki(tRNA) 1.68e-09 M, concentration(Ni2+) 0.0001 M, concentration(2',3'-Cyclic AMP) 0.0005 M, concentration(tRNA) 0 to 3e-08 M
Triticum aestivum: 2',3'-cyclic-nucleotide 3'-phosphodiesterase (EC 3.1.4.37). Source: Purification and characterization of wheat germ 2',3'-cyclic nucleotide 3'-phosphodiesterase (PMID 3654600).
  - H2O + 2',3'-Cyclic AMP => Adenosine 2'-phosphate; tissue germ; rate law Michaelis-Menten; pH 7, 30 °C; concentration(2',3'-Cyclic AMP) 0.0007 to 0.0125 M, Vmax 0.0349 ± 0.00125 mol s^-1 g^-1, Km(2',3'-Cyclic AMP) 0.0131 ± 0.0012 M